Sp9 (MGI:MGI:3574660)
Organism: Mus musculus
Type: Gene Ontology causal activity model

Annotated activities:
- Sp9 has DNA binding [sequence similarity: PMID 15820306]